A KEGG organism pathway
Organism: Homo sapiens (human) (Eukaryotes > Animals > Mammals > Primates)

Interactions and regulation:
  KRAS activates PIK3CA group (PIK3CA, PIK3CB, PIK3CD, PIK3R1, PIK3R2, PIK3R3, P3R3URF-PIK3R3), ARAF/RAF1/BRAF and RALGDS.
  ARAF/RAF1/BRAF activates MAP2K1 by phosphorylation.
  MAP2K1 activates MAPK1/MAPK3 and MAPK8/MAPK9/MAPK10 by phosphorylation.
  RALGDS activates RALA/RALB.
  RALA/RALB activates RALBP1 and PLD1/PLD2.
  PLD1/PLD2 activates Phosphatidate.
  RALBP1 inhibits RAC1 group (RAC1, RAC2, RAC3, CDC42).
  Phosphatidylinositol-3,4,5-trisphosphate activates PIK3CA group, ARHGEF6 and AKT3/AKT1/AKT2.
  ARHGEF6 activates RAC1/RAC2/RAC3.
  RAC1/RAC2/RAC3 activates NFKB1/RELA.
  AKT3/AKT1/AKT2 activates CHUK/IKBKB/IKBKG by phosphorylation.
  AKT3/AKT1/AKT2 inhibits BAD and CASP9 by phosphorylation.
  BAD inhibits BCL2L1.
  CHUK/IKBKB/IKBKG activates NFKB1/RELA.
  TGFA activates EGFR.
  EGFR binds ERBB2.
  EGF activates EGFR.
  The complex of ERBB2 + EGFR activates JAK1.
  The complex of ERBB2 + EGFR acts indirectly on PIK3CA group.
  PIK3CA group activates Phosphatidylinositol-3,4,5-trisphosphate.
  AKT3/AKT1/AKT2 activates BCL2L1.
  AKT3/AKT1/AKT2 acts indirectly on NFKB1/RELA.
  AKT3/AKT1/AKT2 activates MTOR by phosphorylation.
  MTOR activates RPS6KB1/RPS6KB2.
  NFKB1/RELA induces expression of VEGFA.
  JAK1 activates STAT3 and STAT1 by phosphorylation.
  STAT1 induces expression of VEGFA.
  STAT3 induces expression of VEGFA.
  CDKN2A dissociates from CDK4/CDK6 (missing interaction).
  CDK4/CDK6 binds CCND1.
  TP53 has lost its interaction with CDKN1A, GADD45G/GADD45A/GADD45B, BAX, BAK1, DDB2 and POLK.
  The complex of CDK4/CDK6 + CCND1 phosphorylates RB1.
  RB1 dissociates from E2F1/E2F2/E2F3.
  TGFB1/TGFB2/TGFB3 activates the complex of TGFBR1 + TGFBR2.
  The complex of TGFBR1 + TGFBR2 activates SMAD2/SMAD3 by phosphorylation.
  SMAD2/SMAD3 binds SMAD4.
  TGFBR1 binds TGFBR2.
  BRCA2 binds RAD51.

Genes:
  AKT3 (10000): AKT serine/threonine kinase 3 [K04456; EC 2.7.11.1]
  CDK4 (1019): cyclin dependent kinase 4 [K02089; EC 2.7.11.22]
  CDK6 (1021): cyclin dependent kinase 6 [K02091; EC 2.7.11.22]
  CDKN1A (1026): cyclin dependent kinase inhibitor 1A [K06625]
  CDKN2A (1029): cyclin dependent kinase inhibitor 2A [K06621]
  GADD45G (10912): growth arrest and DNA damage inducible gamma [K04402]
  RALBP1 (10928): ralA binding protein 1 [K08773]
  P3R3URF-PIK3R3 (110117499): P3R3URF-PIK3R3 readthrough [K02649]
  CHUK (1147): component of inhibitor of nuclear factor kappa B kinase complex [K04467; EC 2.7.11.10]
  DDB2 (1643): damage specific DNA binding protein 2 [K10140]
  GADD45A (1647): growth arrest and DNA damage inducible alpha [K04402]
  E2F1 (1869): E2F transcription factor 1 [K06620, K17454]
  E2F2 (1870): E2F transcription factor 2 [K09389]
  E2F3 (1871): E2F transcription factor 3 [K06620]
  EGF (1950): epidermal growth factor [K04357]
  EGFR (1956): epidermal growth factor receptor [K04361; EC 2.7.10.1]
  ERBB2 (2064): erb-b2 receptor tyrosine kinase 2 [K05083; EC 2.7.10.1]
  AKT1 (207): AKT serine/threonine kinase 1 [K04456; EC 2.7.11.1]
  AKT2 (208): AKT serine/threonine kinase 2 [K04456; EC 2.7.11.1]
  MTOR (2475): mechanistic target of rapamycin kinase [K07203; EC 2.7.11.1]
  IKBKB (3551): inhibitor of nuclear factor kappa B kinase subunit beta [K07209; EC 2.7.11.10]
  ARAF (369): A-Raf proto-oncogene, serine/threonine kinase [K08845; EC 2.7.11.1]
  JAK1 (3716): Janus kinase 1 [K11217; EC 2.7.10.2]
  KRAS (3845): KRAS proto-oncogene, GTPase [K07827]
  SMAD2 (4087): SMAD family member 2 [K04500]
  SMAD3 (4088): SMAD family member 3 [K04500, K23605]
  SMAD4 (4089): SMAD family member 4 [K04501]
  GADD45B (4616): growth arrest and DNA damage inducible beta [K04402]
  NFKB1 (4790): nuclear factor kappa B subunit 1 [K02580]
  POLK (51426): DNA polymerase kappa [K03511; EC 2.7.7.7]
  PIK3CA (5290): phosphatidylinositol-4,5-bisphosphate 3-kinase catalytic subunit alpha [K00922; EC 2.7.1.153]
  PIK3CB (5291): phosphatidylinositol-4,5-bisphosphate 3-kinase catalytic subunit beta [K00922; EC 2.7.1.153]
  PIK3CD (5293): phosphatidylinositol-4,5-bisphosphate 3-kinase catalytic subunit delta [K00922; EC 2.7.1.153]
  PIK3R1 (5295): phosphoinositide-3-kinase regulatory subunit 1 [K02649]
  PIK3R2 (5296): phosphoinositide-3-kinase regulatory subunit 2 [K02649]
  PLD1 (5337): phospholipase D1 [K01115; EC 3.1.4.4]
  PLD2 (5338): phospholipase D2 [K01115; EC 3.1.4.4]
  MAPK1 (5594): mitogen-activated protein kinase 1 [K04371; EC 2.7.11.24]
  MAPK3 (5595): mitogen-activated protein kinase 3 [K04371; EC 2.7.11.24]
  MAPK8 (5599): mitogen-activated protein kinase 8 [K04440; EC 2.7.11.24]
  MAPK9 (5601): mitogen-activated protein kinase 9 [K04440; EC 2.7.11.24]
  MAPK10 (5602): mitogen-activated protein kinase 10 [K04440; EC 2.7.11.24]
  MAP2K1 (5604): mitogen-activated protein kinase kinase 1 [K04368; EC 2.7.12.2]
  BAD (572): BCL2 associated agonist of cell death [K02158]
  BAK1 (578): BCL2 antagonist/killer 1 [K14021]
  BAX (581): BCL2 associated X, apoptosis regulator [K02159]
  RAC1 (5879): Rac family small GTPase 1 [K04392]
  RAC2 (5880): Rac family small GTPase 2 [K07860]
  RAC3 (5881): Rac family small GTPase 3 [K07861]
  RAD51 (5888): RAD51 recombinase [K04482]
  RAF1 (5894): Raf-1 proto-oncogene, serine/threonine kinase [K04366; EC 2.7.11.1]
  RALA (5898): RAS like proto-oncogene A [K07834]
  RALB (5899): RAS like proto-oncogene B [K07835]
  RALGDS (5900): ral guanine nucleotide dissociation stimulator [K08732]
  RB1 (5925): RB transcriptional corepressor 1 [K06618]
  CCND1 (595): cyclin D1 [K04503]
  RELA (5970): RELA proto-oncogene, NF-kB subunit [K04735]
  BCL2L1 (598): BCL2 like 1 [K04570]
  RPS6KB1 (6198): ribosomal protein S6 kinase B1 [K04688; EC 2.7.11.1]
  RPS6KB2 (6199): ribosomal protein S6 kinase B2 [K04688; EC 2.7.11.1]
  BRAF (673): B-Raf proto-oncogene, serine/threonine kinase [K04365; EC 2.7.11.1]
  BRCA2 (675): BRCA2 DNA repair associated [K08775]
  STAT1 (6772): signal transducer and activator of transcription 1 [K11220]
  STAT3 (6774): signal transducer and activator of transcription 3 [K04692]
  TGFA (7039): transforming growth factor alpha [K08774]
  TGFB1 (7040): transforming growth factor beta 1 [K13375]
  TGFB2 (7042): transforming growth factor beta 2 [K13376]
  TGFB3 (7043): transforming growth factor beta 3 [K13377]
  TGFBR1 (7046): transforming growth factor beta receptor 1 [K04674; EC 2.7.11.30]
  TGFBR2 (7048): transforming growth factor beta receptor 2 [K04388; EC 2.7.11.30]
  TP53 (7157): tumor protein p53 [K04451]
  VEGFA (7422): vascular endothelial growth factor A [K05448]
  CASP9 (842): caspase 9 [K04399; EC 3.4.22.62]
  PIK3R3 (8503): phosphoinositide-3-kinase regulatory subunit 3 [K02649]
  IKBKG (8517): inhibitor of nuclear factor kappa B kinase regulatory subunit gamma [K07210]
  ARHGEF6 (9459): Rac/Cdc42 guanine nucleotide exchange factor 6 [K05729]
  CDC42 (998): cell division cycle 42 [K04393]

Compounds on the reference map, across all species:
Phosphatidate; Phosphatidylinositol-3,4,5-trisphosphate

This pathway is Pancreatic cancer - Homo sapiens (human).
KEGG pathway hsa05212
Class: Human Diseases > Cancer: specific types

Infiltrating ductal adenocarcinoma is the most common malignancy of the pancreas. When most investigators use the term 'pancreatic cancer' they are referring to pancreatic ductal adenocarcinoma (PDA). Normal duct epithelium progresses to infiltrating cancer through a series of histologically defined precursors (PanINs). The overexpression of HER-2/neu and activating point mutations in the K-ras gene occur early, inactivation of the p16 gene at an intermediate stage, and the inactivation of p53, SMAD4, and BRCA2 occur relatively late. Activated K-ras engages multiple effector pathways. Although EGF receptors are conventionally regarded as upstream activators of RAS proteins, they can also act as RAS signal transducers via RAS-induced autocrine activation of the EGFR family ligands. Moreover, PDA shows extensive genomic instability and aneuploidy. Telomere attrition and mutations in p53 and BRCA2 are likely to contribute to these phenotypes. Inactivation of the SMAD4 tumour suppressor gene leads to loss of the inhibitory influence of the transforming growth factor-beta signalling pathway.

Network elements:
  Mutation-activated KRAS/NRAS to ERK signaling pathway (N00012): (KRAS*,NRAS*) -> RAF -> MEK -> ERK -> CCND1
  Mutation-activated KRAS/NRAS to PI3K signaling pathway (N00032): (KRAS*,NRAS*) -> PI3K -> PIP3 -> AKT -| BAD
  ERBB2-overexpression to PI3K signaling pathway (N00034): EGF -> (ERBB2*+EGFR) -> PI3K -> PIP3 -> AKT -> MTOR -> S6K
  Mutation-inactivated p16(INK4a) to p16-cell cycle G1/S (N00070): CDKN2A* // (CCND+CDK4/6) -> RB1 // E2F
  Deleted p16(INK4a) to p16-cell cycle G1/S (N00071): CDKN2A* // (CCND+CDK4/6) -> RB1 // E2F
  ERBB2-overexpression to EGF-Jak-STAT signaling pathway (N00095): EGF -> (ERBB2*+EGFR) -> JAK1 -> STAT1/3 => VEGFA
  Mutation-activated KRAS to RalGDS signaling pathway (N00104): KRAS* -> RALGDS -> RAL
  Mutation-inactivated TP53 to transcription (N00115): TP53* // (CDKN1A,GADD45,BAX,BAK1,DDB2,POLK)

Diseases:
  Pancreatic cancer (H00019)

Drugs:
  Erlotinib hydrochloride (JAN/USAN); Erlotinib (INN); Zenocutuzumab (USAN/INN)

Related pathways:
  MAPK signaling pathway; ErbB signaling pathway; Cell cycle; p53 signaling pathway; PI3K-Akt signaling pathway; Apoptosis; TGF-beta signaling pathway; VEGF signaling pathway; JAK-STAT signaling pathway

References:
  Von Hoff D et al. Pancreatic cancer Jones and Bartlett publishers (2005)
  Niitsu Y and Yokota J (ed). [Oncogenes and Tumor Suppressor Genes for Medical Oncologist] (In Japanese) Nankodo (1999)
  Bardeesy N and DePinho RA. Pancreatic cancer biology and genetics. Nat Rev Cancer 2:897-909 (2002) doi:10.1038/nrc949
  Bardeesy N et al. The genetics of pancreatic adenocarcinoma: a roadmap for a mouse model. Semin Cancer Biol 11:201-18 (2001) doi:10.1006/scbi.2000.0371
  Cowgill SM and Muscarella P. The genetics of pancreatic cancer. Am J Surg 186:279-86 (2003) doi:10.1016/S0002-9610(03)00226-5
  Hezel AF et al. Genetics and biology of pancreatic ductal adenocarcinoma. Genes Dev 20:1218-49 (2006) doi:10.1101/gad.1415606
  Shields JM et al. Understanding Ras: 'it ain't over 'til it's over'. Trends Cell Biol 10:147-54 (2000) doi:10.1016/S0962-8924(00)01740-2
  Holbro T et al. The ErbB receptors and their role in cancer progression. Exp Cell Res 284:99-110 (2003) doi:10.1016/S0014-4827(02)00099-X
  Marmor MD et al. Signal transduction and oncogenesis by ErbB/HER receptors. Int J Radiat Oncol Biol Phys 58:903-13 (2004) doi:10.1016/j.ijrobp.2003.06.002
  DeArmond D et al. Autocrine-mediated ErbB-2 kinase activation of STAT3 is required for growth factor independence of pancreatic cancer cell lines. Oncogene 22:7781-95 (2003) doi:10.1038/sj.onc.1206966
  Wei D et al. Stat3 activation regulates the expression of vascular endothelial growth factor and human pancreatic cancer angiogenesis and metastasis. Oncogene 22:319-29 (2003) doi:10.1038/sj.onc.1206122
  Toyonaga T et al. Blockade of constitutively activated Janus kinase/signal transducer and activator of transcription-3 pathway inhibits growth of human pancreatic cancer. Cancer Lett 201:107-16 (2003) doi:10.1016/S0304-3835(03)00482-8
  Schmid RM. Genetic basis of pancreatic cancer. Best Pract Res Clin Gastroenterol 16:421-33 (2002) doi:10.1053/bega.2002.0316
  Elliott RL and Blobe GC. Role of transforming growth factor Beta in human cancer. J Clin Oncol 23:2078-93 (2005) doi:10.1200/JCO.2005.02.047
  Rudkin TM and Foulkes WD. BRCA2: breaks, mistakes and failed separations. Trends Mol Med 11:145-8 (2005) doi:10.1016/j.molmed.2005.02.003
  Venkitaraman AR. Functions of BRCA1 and BRCA2 in the biological response to DNA damage. J Cell Sci 114:3591-8 (2001)
  Chang Z et al. Deciphering the mechanisms of tumorigenesis in human pancreatic ductal epithelial cells. Clin Cancer Res 19:549-59 (2013) doi:10.1158/1078-0432.CCR-12-0032
